PDIA4
Organism: Homo sapiens
Identifier: P13667
Protein name: Protein disulfide-isomerase A4

Regulation collected from pathway and interaction resources:
Transcription factors without a cited paper, each regulates transcription of PDIA4: NFYB [HOCOMOCO, IntAct, DoRothEA confidence C]
Binding partners, no direction known: APOB [HINT, HPRD; PMID 12397072, 9694898]; CFTR [HINT, IntAct; PMID 26618866, 29924966]; PPIB [IntAct, Lit-BM-17; PMID 22665516, 30021884]

Intercellular roles and location: ecm, extracellular, intracellular